A mathematical model (Mus musculus)

Compartments: Cytosol (size 1) GO:0005737; Nucleus (size 1) GO:0005634

Species
- IKK_neutral: in Cytosol; initial 200; UniProt Q60680 Chuk
- IKK_active: in Cytosol; initial 2.44264e-26; UniProt Q60680 Chuk
- IKK_inact: in Cytosol; initial 2.78889e-25; UniProt Q60680 Chuk
- IKKactive_IkB: in Cytosol; initial 1.17746e-28; UniProt Q9Z1E3 Nfkbia; UniProt Q60680 Chuk
- IkB: in Cytosol; initial 2.50663; UniProt Q9Z1E3 Nfkbia
- IKKactive_IkB_NFKB: in Cytosol; initial 1.41568e-26; UniProt Q9Z1E3 Nfkbia; UniProt Q60680 Chuk; UniProt P25799 Nfkb1
- IkB_NFKB: in Cytosol; initial 59.2096; UniProt P25799 Nfkb1; UniProt Q9Z1E3 Nfkbia
- NFKB: in Cytosol; initial 0.315505; UniProt P25799 Nfkb1
- NFKB_nuc: in Nucleus; initial 2.29577; UniProt P25799 Nfkb1
- IkB_nuc: in Nucleus; initial 3.43573; UniProt Q9Z1E3 Nfkbia
- IkB_NFKB_nuc: in Nucleus; initial 0.0788764; UniProt Q9Z1E3 Nfkbia; UniProt P25799 Nfkb1
- IkB_mRNA: in Nucleus; initial 0.00286971; UniProt Q9Z1E3 Nfkbia
- A20_mRNA: in Nucleus; initial 0.00286971; UniProt Q60769 Tnfaip3
- A20: in Cytosol; initial 4.78285; UniProt Q60769 Tnfaip3
- TNF: in Cytosol; initial 0; fixed; UniProt P06804 Tnf. if({Time} > 3600,1,0)
- cgen_mRNA: in Nucleus; initial 0.00286971. it's an arbitarory proetin used to model nfkb induced transcription
- b-TrCP: symbol b_TrCP; in Cytosol; initial 0.0001; UniProt Q3ULA2 Btrc

Reactions
1. IKKn_production: (nothing) => IKK_neutral
   rate = Cytosol * Constant_flux__irreversible(Kprod)
2. IKKn_degradation: IKK_neutral => (nothing)
   rate = Cytosol * Kdeg * IKK_neutral
   GO:0030163
3. IKKn_activation: IKK_neutral => IKK_active
   modifier: TNF (raises the rate)
   rate = Cytosol * function_for_R3(k1, TNF, IKK_neutral)
   NCIT:C64382
4. NFKB_export: NFKB => (nothing)
   rate = Cytosol * i1 * NFKB
   GO:0006606
5. IkBn_NFKBn_binding: NFKB_nuc + IkB_nuc => IkB_NFKB_nuc
   rate = Nucleus * a1 * NFKB_nuc * IkB_nuc
   GO:0005515
6. IkB_NFKB_n_export: IkB_NFKB_nuc => (nothing)
   rate = Nucleus * function_for_transport(e2a, Kv, IkB_NFKB_nuc)
   GO:0006611
7. IkB_NFKB_binding: NFKB + IkB => IkB_NFKB
   rate = Cytosol * a1 * NFKB * IkB
   GO:0005515
8. IkB_degradation: IkB_NFKB => NFKB
   rate = Cytosol * c6a * IkB_NFKB
   GO:0030163
9. IkBnuc_export: IkB_nuc => (nothing)
   rate = Nucleus * function_for_transport(e1a, Kv, IkB_nuc)
   GO:0006611
10. IkB_export: IkB => (nothing)
   rate = Cytosol * i1a * IkB
   GO:0006606
11. IkB_transcription: (nothing) => IkB_mRNA
   modifier: NFKB_nuc (raises the rate)
   rate = Nucleus * function_for_substrateless_production(c1a, NFKB_nuc)
   GO:0006351
12. IKKa_spon_inactivation: IKK_active => IKK_inact
   rate = Cytosol * k3 * IKK_active
   GO:0043687
13. IKKinact_degradation: IKK_inact => (nothing)
   rate = Cytosol * Kdeg * IKK_inact
   GO:0030163
14. IKKa_degradation: IKK_active => (nothing)
   rate = Cytosol * Kdeg * IKK_active
   GO:0030163
15. IKKa_IkB_binding: IKK_active + IkB => IKKactive_IkB
   rate = Cytosol * a2 * IKK_active * IkB
   GO:0005515
16. IKKa_IkBNFKB_binding: IKK_active + IkB_NFKB => IKKactive_IkB_NFKB
   rate = Cytosol * a3 * IKK_active * IkB_NFKB
   GO:0005515
17. IkBmRNA_degradation: IkB_mRNA => (nothing)
   rate = Nucleus * c3a * IkB_mRNA
   GO:0006402
18. IkB_translation: (nothing) => IkB
   modifier: IkB_mRNA (raises the rate)
   rate = function_for_substrateless_production(c4a, IkB_mRNA)
   GO:0006412
19. IkB_con_degradation: IkB => (nothing)
   rate = Cytosol * c5a * IkB
   GO:0030163
20. A20_transcription: (nothing) => A20_mRNA
   modifier: NFKB_nuc (raises the rate)
   rate = Nucleus * function_for_substrateless_production(c1, NFKB_nuc)
   GO:0006351
21. A20mRNA_degradation: A20_mRNA => (nothing)
   rate = Nucleus * c3 * A20_mRNA
   GO:0006402
22. A20_translation: (nothing) => A20
   modifier: A20_mRNA (raises the rate)
   rate = function_for_substrateless_production(c4, A20_mRNA)
   GO:0006412
23. A20_degradation: A20 => (nothing)
   rate = Cytosol * c5 * A20
   GO:0030163
24. IKKa_inactivation_1: IKK_active => IKK_inact
   modifiers: TNF (raises the rate), A20
   rate = Cytosol * function_for_R26(k2, TNF, A20, IKK_active)
   GO:0043687
25. cgen_transcription: (nothing) => cgen_mRNA
   modifier: NFKB_nuc (raises the rate)
   rate = Nucleus * function_for_substrateless_production(c1c, NFKB_nuc)
   GO:0006351
26. cgen_mRNA_degradation: cgen_mRNA => (nothing)
   rate = Nucleus * c3c * cgen_mRNA
   GO:0006402
27. IkB_degradation_1: IKKactive_IkB_NFKB => IKK_active + NFKB
   modifier: b-TrCP (raises the rate)
   rate = Cytosol * function_for_R3(t2, b_TrCP, IKKactive_IkB_NFKB)
   GO:0030163
28. IkB_degradation_2: IKKactive_IkB => IKK_active
   modifier: b-TrCP (raises the rate)
   rate = Cytosol * function_for_R3(t1, b_TrCP, IKKactive_IkB)
   GO:0030163
29. NFKBc_induced_NFKBn_production: (nothing) => NFKB_nuc
   modifier: NFKB (raises the rate)
   rate = function_for_indirect_transport(i1, Kv, NFKB)
   NCIT:C18103
30. IkBn_induced_IkBc_production: (nothing) => IkB
   modifier: IkB_nuc (raises the rate)
   rate = function_for_indirect_production(e1a, IkB_nuc)
   NCIT:C18103
31. IkBc_induced_IkBn_production: (nothing) => IkB_nuc
   modifier: IkB (raises the rate)
   rate = function_for_indirect_transport(i1a, Kv, IkB)
   NCIT:C18103
32. IkB_NFKB_n_induced_IkB_NFKBc_production: (nothing) => IkB_NFKB
   modifier: IkB_NFKB_nuc (raises the rate)
   rate = function_for_indirect_production(e2a, IkB_NFKB_nuc)
   NCIT:C18103

Rules and equations
- NFKB_nuc_actual = 1 / ModelValue_1 * NFKB_nuc
- TNF = TNF_R
- NFKB_total = IKKactive_IkB_NFKB + NFKB + IkB_NFKB + 1 / ModelValue_1 * NFKB_nuc + 1 / ModelValue_1 * IkB_NFKB_nuc
- IkB_mRNA_amp = IkB_mRNA * 10000
- A20_mRNA_amp = A20_mRNA * 10000
- cgen_mRNA_amp = cgen_mRNA * 10000

Functions
- function_for_R26(k, X1, X2, S1) = k * X1 * X2 * S1
- function_for_transport(k, kv, S) = k * kv * S
- function_for_indirect_transport(x, kv, S) = x * kv * S
- function_for_indirect_production(x, S) = x * S
- function_for_R3(K3, X1, Substrate) = K3 * X1 * Substrate
- function_for_substrateless_production(k, X1) = k * X1
- Constant_flux__irreversible(v) = v

Parameters
Kv = 5; a1 (k12) = 0.03; a2 (k7) = 0.012; t1 (k8) = 6; a3 (k9) = 0.06; t2 (k10) = 6; c1a (k18) = 3e-05; c3a (k19) = 0.024; c4a (k20) = 30; c5a (k21) = 0.006; c6a (k15) = 0.0012; c1 (k22) = 3e-05
c3 (k23) = 0.024; c4 (k24) = 30; c5 (k25) = 0.018; k1 (k3) = 0.15; k2 (k26) = 0.006; k3 (k4) = 0.09; Kprod (v1) = 1.5; Kdeg (k2) = 0.0075; i1 (k11) = 0.15; e2a (k13) = 0.6; i1a (k17) = 0.06; e1a (k16) = 0.03
c1c (k27) = 3e-05; c3c (k28) = 0.024; TNF_R = 0; ModelValue_1 (Initial for Kv) = 5

Initial assignments
- ModelValue_1 = Kv

Events
- TNF_stimulation: when time > 6060, set TNF_R = 1

This is Benary2019 - Controlling NFKB dynamics by B-TrCP (BioModels BIOMD0000000794).

Organism: Mus musculus
Publication: PMID 31137887
Annotated as: Reactome R-HSA-5676594, NCIT:C132890, NCIT:C39173, GO:0034612

its a mathematical model studying impact of b_TrCP on NFKB nuclear dynamics. This model is derived from Lipniacki2004 (PMID:15094015).
Publication: Controlling Nuclear NF-κB Dynamics by β-TrCP-Insights from a Computational Model. | Benary U, Wolf J | Biomedicines , 5/ 2019 , Volume 7 , Issue 2 , PubMed ID: 31137887 | Mathematical Modelling of Cellular Processes, Max Delbrück Center for Molecular Medicine, 13125 Berlin-Buch, Germany. [e-mail removed]. | The canonical nuclear factor kappa-light-chain-enhancer of activated B cells (NF-κB) signaling pathway regulates central processes in mammalian cells and plays a fundamental role in the regulation of inflammation and immunity. Aberrant regulation of the activation of the transcription factor NF-κB is associated with severe diseases such as inflammatory bowel disease and arthritis. In the canonical pathway, the inhibitor IκB suppresses NF-κB's transcriptional activity. NF-κB becomes active upon the degradation of IκB, a process that is, in turn, regulated by the β-transducin repeat-containing protein (β-TrCP). β-TrCP has therefore been proposed as a promising pharmacological target in the development of novel therapeutic approaches to control NF-κB's activity in diseases. This study explores the extent to which β-TrCP affects the dynamics of nuclear NF-κB using a computational model of canonical NF-κB signaling. The analysis predicts that β-TrCP influences the steady-state concentration of nuclear NF-κB, as well as changes characteristic dynamic properties of nuclear NF-κB, such as fold-change and the duration of its response to pathway stimulation. The results suggest that the modulation of β-TrCP has a high potential to regulate the transcriptional activity of NF-κB.